MNXR113726: reaction in the MetaNetX namespace

Reaction: 3-Deoxo-4b-deoxypaxilline (MNXM1100322) + 3 H(+) (MNXM1) + 3 O2 (MNXM735438) + 3 NADPH (MNXM738702) = Terpendole I (MNXM1100326) + 3 NADP(+) (MNXM5) + 3 H2O (WATER)
Mass and charge balanced.
Compounds:
- 3-Deoxo-4b-deoxypaxilline (MNXM1100322; chebi:181374), C27H35NO2, charge 0, SMILES CC(C)(O)[C@@H]1CC=C2[C@H](CC[C@@]3(C)[C@H]2CC[C@H]2CC4=C(NC5=C4C=CC=C5)[C@@]23C)O1
- H(+) (MNXM1; mnx:PROTON), H, charge 1, SMILES [H+]
- O2 (MNXM735438; chebi:15379), O2, charge 0, SMILES O=O
- NADPH (MNXM738702; chebi:57783), C21H26N7O17P3, charge -4, SMILES NC(=O)C1=CN([C@@H]2O[C@H](COP(=O)([O-])OP(=O)([O-])OC[C@H]3O[C@@H](N4C=NC5=C4N=CN=C5N)[C@H](OP(=O)([O-])[O-])[C@@H]3O)[C@@H](O)[C@H]2O)C=CC1
- Terpendole I (MNXM1100326; chebi:144412), C27H35NO5, charge 0, SMILES CC(C)(O)[C@H]1O[C@H]2CC[C@@]3(C)[C@@](O)(CC[C@H]4CC5=C(NC6=CC=CC=C65)[C@@]43C)[C@]23O[C@@H]3[C@@H]1O
- NADP(+) (MNXM5; chebi:58349), C21H25N7O17P3, charge -3, SMILES NC(=O)C1=CC=C[N+]([C@@H]2O[C@H](COP(=O)([O-])OP(=O)([O-])OC[C@H]3O[C@@H](N4C=NC5=C4N=CN=C5N)[C@H](OP(=O)([O-])[O-])[C@@H]3O)[C@@H](O)[C@H]2O)=C1
- H2O (WATER; mnx:WATER), H2O, charge 0, SMILES [H]O[H]
EC numbers: 1.14.13.-

The same reaction in each source database:
- KEGG R10379: 12-Demethyl-11,12-dehydropaspaline + 3 Oxygen + 3 NADPH + 3 H+ <=> Terpendole I + 3 NADP+ + 3 H2O
- ModelSEED rxn40194: 3 NADPH + 3 O2 + 3 H+ + 12-Demethyl-11,12-dehydropaspaline = 3 H2O + 3 NADP + Terpendole I
